L-serine biosynthesis in Erwinia tasmaniensis (strain DSM 17950 / CFBP 7177 / CIP 109463 / NCPPB 4357 / Et1/99)

Class: Amino-acid biosynthesis

Sub-pathway: L-serine from 3-phospho-D-glycerate
Step 2 of 3: Phosphoserine aminotransferase, gene serC (ETA_21450), UniProt B2VC80, EC 2.6.1.52
  O-phospho-L-serine + 2-oxoglutarate = 3-phosphooxypyruvate + L-glutamate [RHEA:14329]
  4-(phosphooxy)-L-threonine + 2-oxoglutarate = (R)-3-hydroxy-2-oxo-4-phosphooxybutanoate + L-glutamate [RHEA:16573]
  Cofactors: pyridoxal 5'-phosphate
  Location: Cytoplasm
  Function: Catalyzes the reversible conversion of 3-phosphohydroxypyruvate to phosphoserine and of 3-hydroxy-2-oxo-4-phosphonooxybutanoate to phosphohydroxythreonine.
  Evidence for the pathway: by sequence model
